Organism: Saccharomyces cerevisiae S288C
EC: 2.7.1.36

Reactions catalysed
Mevalonic acid + Adenosine triphosphate => Mevalonic acid-5P + Adenosine diphosphate

Function
May contribute to the regulation of the isoprenoid and sterol pathway in living cells.

Enzyme or complex: Mevalonate kinase (mevalonate kinase, ERG12, UniProt P07277)